glra3 (ZFIN:ZDB-GENE-020402-1)
GO-CAM causal activity model. Organism: Danio rerio.

Annotated activities:
- glra3 has extracellularly glycine-gated ion channel activity [direct assay: PMID 30323738]